A mathematical model

Component C_6PG
  values: C_6PG = 0.25 millimolar
  d(C_6PG)/dtime = rG6PDH - (r6PGDH + mu * C_6PG)
Component C_Ru5P
  values: C_Ru5P = 0.033 millimolar
  d(C_Ru5P)/dtime = r6PGDH - (rR5PI + rRu5PE + mu * C_Ru5P)
Component C_R5P
  values: C_R5P = 0.118 millimolar
  d(C_R5P)/dtime = rR5PI - (rTKL1 + rRPPK + mu * C_R5P)
Component C_X5P
  values: C_X5P = 0.041 millimolar
  d(C_X5P)/dtime = rRu5PE - (rTKL1 + rTKL2 + mu * C_X5P)
Component C_S7P
  values: C_S7P = 0.082 millimolar
  d(C_S7P)/dtime = rTKL1 - (rTAL + mu * C_S7P)
Component C_E4P
  values: C_E4P = 0.029 millimolar
  d(C_E4P)/dtime = rTAL - (rTKL2 + rPKDA + mu * C_E4P)
Component C_G6P
  values: C_G6P = 0.9 millimolar
  d(C_G6P)/dtime = dC_G6P_dt
  dC_G6P_dt = 44.1 / (48 + 1 * time + 0.45 * time^2) + 44.1 * time / ((48 + 1 * time + 0.45 * time^2) * (48 + 1 * time + 0.45 * time^2)) * (1 + 0.9 * time)
Component C_NADP
  values: C_NADP = 0.168 millimolar
  d(C_NADP)/dtime = (-1.48) / (9.17 + 16.1 * time + 0.48 * time^2) + 1.48 * time / ((9.17 + 16.1 * time + 0.48 * time^2) * (9.17 + 16.1 * time + 0.48 * time^2)) * (16.1 + 0.96 * time)
Component C_NADPH
  values: C_NADPH = 0.168 millimolar
  d(C_NADPH)/dtime = 0.516 / (25.39 + 0.37 * time + 0.5 * time^2) - 0.516 * time / ((25.39 + 0.37 * time + 0.5 * time^2) * (25.39 + 0.37 * time + 0.5 * time^2)) * (0.37 + 1 * time)
Component C_MgATP
  values: C_MgATP = 2.3 millimolar
  d(C_MgATP)/dtime = 29.83 / (29.77 + 13.42 * time + 0.05 * time^2) - 29.83 * time / ((29.77 + 13.42 * time + 0.05 * time^2) * (29.77 + 13.42 * time + 0.05 * time^2)) * (13.42 + 0.1 * time)
Component rG6PDH
  values: K_NADP_1 = 0.116 millimolar, Ki_NADPH_1 = 1.702 millimolar, Ki_MgATP_1 = 0.33 millimolar, rmax_G6PDH = 44.19 flux
  rG6PDH = rmax_G6PDH * C_NADP / ((C_NADP + K_NADP_1 * I_NADPH_1) * I_MgATP_1)
  I_NADPH_1 = 1 + C_NADPH / Ki_NADPH_1
  I_MgATP_1 = 1 + C_MgATP / Ki_MgATP_1
Component r6PGDH
  values: K_NADP_2 = 1.848 millimolar, Ki_NADPH_2 = 0.055 millimolar, Ki_MgATP_2 = 0.109 millimolar, rmax_6PGDH = 0.654 flux
  r6PGDH = rmax_6PGDH * C_NADP / ((C_NADP + K_NADP_2 * I_NADPH_2) * I_MgATP_2)
  I_NADPH_2 = 1 + C_NADPH / Ki_NADPH_2
  I_MgATP_2 = 1 + C_MgATP / Ki_MgATP_2
Component rR5PI
  values: rmax_R5PI = 0.57 millimole per second
  rR5PI = 1 * rmax_R5PI * C_Ru5P
Component rRu5PE
  values: rmax_Ru5PE = 0.85 millimole per second
  rRu5PE = 1 * rmax_Ru5PE * C_Ru5P
Component rTKL1
  values: rmax_TKL1 = 3.24 millimole per second
  rTKL1 = 1 * rmax_TKL1 * C_X5P * C_R5P
Component rTAL
  values: rmax_TAL = 3 millimole per second
  rTAL = 1 * rmax_TAL * C_GAP * C_S7P
Component rTKL2
  values: rmax_TKL2 = 10.5 millimole per second
  rTKL2 = 1 * rmax_TKL2 * C_E4P * C_X5P
Component rPKDA
  values: K_PKDA = 0.0032 millimolar, rmax_PKDA = 0.004 millimole per second
  rPKDA = 1 * rmax_PKDA * C_E4P / (C_E4P + K_PKDA)
Component rRPPK
  values: K_RPPK = 0.0034 millimolar, rmax_RPPK = 0.003 millimole per second
  rRPPK = 1 * rmax_RPPK * C_R5P / (C_R5P + K_RPPK)
Component rHK
  rHK = qs
Component rPGI
  rPGI = qs - (rG6PDH + mu * C_G6P + dC_G6P_dt)
Component model_constants
  values: mu = 1 per hour, C_GAP = 0.064 millimolar
  qs = {0.131 if time < 0; otherwise 0.546}

This is The Pentose Phosphate Pathway in Saccharomyces cerevisiae (CellML model, repository ModelEngineering/ExplorerSB).

Publication: PMID 10935926

This CellML model is known to run in both PCEnv and COR, however at present it does not seem to be recreating the published results - possibly beause we need to include a description of a glucose pulse in the CellML model. We are continuing to work on the model. The units have been checked and they are consistent.
Metabolic networks are highly complex nonlinear reaction systems whose functions are tightly co-ordinated and regulated by feedback mechanisms to meet the physiological demands of living organisms. Dynamic mathematical models of metabolic networks allow prediction as to how metabolism will respond to manipulation.
The pentose phosphate pathway can provide an alternative to glycolysis plus the TCA cycle for the complete oxidation of glucose. However, it is thought that its main role is not glucose oxidation, but to provide the cell with a source of NADPH for biosynthetic reactions and to supply pentose phosphate for the synthesis of nucleotides.
In 1999, Sam Vaseghi, Anja Baumeister, Manfred Rizzi and Matthias Reuss published a kinetic model of the pentose phosphate pathway in the yeast Saccharomyces cerevisiae (see below). They studied the in vivo dynamics of the pathway under conditions of continuous culture in order to elucidate important regulation phenomena responsible for co-ordinating the fluxes between glycolysis and the pentose phosphate pathway. They constructed the model by combining knowledge about enzyme kinetics with the stoichiometry of metabolic pathways based on the same principles used by Rizzi et al in their model of glycolysis (1997) (see The Glycolysis Pathway Model, 1997).
The complete original paper reference is cited below:
In Vivo Dynamics of the Pentose Phosphate Pathway in Saccharomyces cerevisiae , Sam Vaseghi, Anja Baumeister, Manfred Rizzi and Matthias Reuss, 1999, Metabolic Engineering , 1, 128-140. (A PDF version of the article is available to subscribers on the Metabolic Engineering website.) PubMed ID: 10935926
The raw CellML description of the pentose phosphate pathway model can be downloaded in various formats as described in . For an example of a more complete documentation of another real reaction pathway, see The Bhalla Iyengar EGF Pathway Model, 1999.
In CellML, models are thought of as connected networks of discrete components. These components may correspond to physiologically separated regions or chemically distinct objects, or may be useful modelling abstractions. This model has 36 components representing chemically distinct objects (15 metabolites, 10 enzymes one inhibitor and 10 reactions) and one component defined for modelling convenience which stores the universal variable time. Because this model has so many components, its CellML rendering would be complex. For an example of a CellML rendering of a reaction pathway see The Bhalla Iyengar EGF Pathway Model, 1999.